EC 2.1.1.105: N-benzoyl-4-hydroxyanthranilate 4-O-methyltransferase

Class: Transferases (EC 2.-.-.-) > Transferring one-carbon groups (EC 2.1.-.-) > Methyltransferases (EC 2.1.1.-)
Reaction catalysed:
- N-benzoyl-4-hydroxyanthranilate + S-adenosyl-L-methionine = N-benzoyl-4-methoxyanthranilate + S-adenosyl-L-homocysteine + H(+)
Rhea reactions: N-benzoyl-4-hydroxyanthranilate + S-adenosyl-L-methionine = N-benzoyl-4-methoxyanthranilate + S-adenosyl-L-homocysteine + H(+) (RHEA:17405)
Comments:
- Involved in the biosynthesis of phytoalexins.
